Compound: 3-[(E)-2-Isocyanoethenyl]-1H-indole
KEGG compound C21894

## Properties
- Formula: C11H8N2
- Exact mass: 168.0687
- Mol weight: 168.19

## Reactions
- (2S)-3-(1H-Indol-3-yl)-2-isocyanopropanoate + 2-Oxoglutarate + Oxygen <=> 3-[(E)-2-Isocyanoethenyl]-1H-indole + Succinate + 2 CO2 + H2O (R12083, EC 1.14.20.12)
